SynGO synapse annotation of Rpl37
Organism: Mus musculus
Type: Gene Ontology causal activity model
Rationale: 18/5/2018 Pim rule: NAS_CPLX_1 rationale: Ribosomes are present in the axonal compartment (Fig.1, RL22 used as marker protein using the RiboTag mouse line; electron and fluorescence microscopy) and protein translation is shown to occur in this compartment (PMID:27321671). RL37 is a generally accepted constituent of the ribosome. No functions of RL37 are known independent from the ribosomal complex. Inference to term "translation (GO:0006412)" occurs_in "presynapse (GO:0098793)" is trivial. C_ref CC: SynGO ID #1681 ("presynaptic ribosome") P_inf CC: SynGO ID #630 Complex membership: RL37 protein is a fixed member of the 60S ribosomal subunit complex. - Shown in crystal structure (PMID:28138070, see Fig.1, name: eL37) - GO annotations to "structural constituent of ribosome (GO:0003735)" (ISO and IEA). Experimental description: Briefly adult mouse brains (2-16 months, 20 animals, 10 g wet weight) were homogenized ... p. 915

Annotated activities:
1. activity of Rpl37 [author statement without traceable support: PMID 16452087]
   part of: translation at presynapse [PMID 16452087]

Gene products: Rpl37